# KRAM_NECTARY_MLN/ILN_UP

Organism: Arabidopsis thaliana
Source: PlantGSEA

Up -regulated genes displaying differential expression between mature and immature lateral nectaries- MLN/ ILN (Table S9 PubmedID:19604393)

Genes (185):
SAG20, AT5G52390, AT3G61900, ABCC3, AT5G47050, AT4G27660, HFR1, AT4G09760, AT4G12410, HSP70, PA2, AT1G65690, FPF1, ERD10, AT1G20070, AT5G61340, NUDT11, GA20OX2, AT2G17500, AT3G23170, AT5G11650, AT1G67330, MT1C, BR6OX2, ECT8,
EXL2, MYB32, AT4G24700, GPAT5, AT1G15400, AT5G04780, UPI, AT1G68440, MYB57, IBH1, HAM4, NAC080, UGT73B2, AT3G05640, PAL2, AT1G35190, PAL4, CDF3, RHA2A, AT2G40120, WRKY27, BAM1, HIPP25, PAL1, bZIP6,
CYCD3;3, AT2G25530, AT3G07700, scpl41, RLP54, AT4G38810, AGL44, AT5G41780, AT4G25310, AT5G13720, TPPJ, AT1G51340, COR47, AT4G17840, AT1G35180, CNGC10, AT3G06330, BEE1, EDS1, scpl48, SPD1, XTH4, SULTR1;2, CXE12, ABCB21,
FMO GS-OX5, MYB7, NPY3, AT5G24990, AT3G22540, AT3G57950, AT1G69860, AT5G51260, AT1G62900, ALPHA DOX2, NCED4, CYP89A5, XTH24, NHL1, FRA8, WRKY17, AT5G50100, ABCA2, AT5G52330, AT1G08800, AT5G35970, SIGE, AT3G25640, FADA, AT5G43150,
GPX7, AT5G54660, HB-1, ARGOS, BBX18, AT1G11170, ABCG1, MEE47, AT5G45950, AAE11, AT2G33520, AT3G54730, AT2G12190, BBX19, HCF173, CHUP1, PDS1, AT3G60780, AT2G21185, BGLU28, PSK4, BGLU17, AHL1, GSTF7, XTH30,
OBP1, SQE3, AT1G66100, NIA1, AT2G29340, LEA7, AT5G25020, AT1G10650, AT1G57590, AT1G78780, ARR6, AT1G24600, RVE8, CYP71B31, MYB115, CLO4, VSR6, GSTF6, ERD14, ARR7, Hop3, AT1G56320, AT5G50120, NAP5, AT1G05170,
NAC100, AT2G19850, AT5G02580, GA2OX6, CYP89A6, FTSH8, TGA4, AT5G43180, AT1G70680, NRT1.7, AT5G38710, AT4G33560, AT5G24580, AT3G24190, AT3G10320, AT1G75170, CGLD27, SAUR9, CDEF1, UGT73B3, ELIP1, GTR2, AT2G21180, AT1G35170, SQE6,
CCA1, AT4G27657, AT5G14940, AT4G33700, AT4G18425, AT1G63140, RTFL5, AT4G25300, ADT5, WES1

Collection: Literature
